MNXR112580: R09143

Reaction: trichloroepoxyethane = dichloroacetate
Not balanced or not checked.
Compounds:
- trichloroepoxyethane (MNXM3722; chebi:28888), C2HCl3O, charge 0, SMILES ClC1OC1(Cl)Cl
- dichloroacetate (MNXM5126; chebi:28240), C2HCl2O2, charge -1, SMILES O=C([O-])C(Cl)Cl

The same reaction in each source database:
- KEGG R09143: TCE epoxide <=> Dichloroacetate
- ModelSEED rxn16005 (R09143): TCE epoxide = Dichloroacetate
